MNXR120215: reaction in the MetaNetX namespace

Reaction: (2R)-3-[(9S, 9aR)-9-hydroxy-2,2-dimethyl-3-oxo-1H, 2H, 3H, 9H, 9aH-imidazolidino[1,2-a] indol-9-yl]-2-(2-acetyl-4-oxo-3,4-dihydroquinazolin-3-yl) propanoate (MNXM147630) + NADP(+) (MNXM5) + NH4(+) (MNXM729302) = 15,15-dimethyl-2-epi-fumiquinazoline A (MNXM147689) + 2 H(+) (MNXM1) + O2 (MNXM735438) + NADPH (MNXM738702)
Mass and charge balanced.
EC numbers: 1.14.13

The same reaction in each source database:
- MetaCyc RXN-16587: 15,15-dimethyl-2-epi-fumiquinazoline A + NADPH + H+ + dioxygen => (2R)-3-[(9S, 9aR)-9-hydroxy-2,2-dimethyl-3-oxo-1H, 2H, 3H, 9H, 9aH-imidazolidino[1,2-a] indol-9-yl]-2-(2-acetyl-4-oxo-3,4-dihydroquinazolin-3-yl) propanoate + NADP+ + ammonia
- ModelSEED rxn42795: NADPH + O2 + H+ + 11',11'--dimethyl-2'-epi-fumiquinazoline A = NADP + NH3 + (2R)-3-[(9S, 9aR)-9-hydroxy-2,2-dimethyl-3-oxo-1H, 2H, 3H, 9H, 9aH-imidazolidino[1,2-a] indol-9-yl]-2-(2-acetyl-4-oxo-3,4-dihydroquinazolin-3-yl) propanoate
